Relations of Homo sapiens GRK4 in Comparative Toxicogenomics Database, through Pathway Commons
Gene-to-gene relations here were derived automatically, often by joining two papers through a shared chemical. They need not mean that one gene acts on the other.

GRK4 has its expression controlled by CEBPA [PMID 32623605].
GRK4 is affected by Arsenic Trioxide [PMID 15761015, 22535156]; CGP 52608 [PMID 28238834]; N(alpha)-methyl-L-tryptophan [PMID 31054353]; aflatoxin B1 [PMID 27153756, 30157460]; benzo[a]pyrene [PMID 27901495]; cadmium dichloride [PMID 26472689]; dioxygen [PMID 22535156]; hydralazine [PMID 17183730]; methotrexate [PMID 24449571]; paracetamol [PMID 26690555]; silicon dioxide [PMID 25895662]; sodium arsenite [PMID 28589171]; sunitinib [PMID 31533062]; valproic acid [PMID 17183730, 25979313, 32623605].
GRK4 is in a complex with RORA.